# MetJ regulon

Organism: Klebsiella pneumoniae subsp. pneumoniae MGH 78578
Source: RegPrecise 3
Regulator type: Transcription factor
Regulation mode: repressor
Size: 29 genes in 20 operons
Method: comparative genomics reconstruction; positions are relative to the first gene's start codon

Regulated operons:
Operon folE
  Site: AGAAACAT-(0)-AAATGTCA at -10 (score 4.6)
  folE (KPN_02591): GTP cyclohydrolase I (EC 3.5.4.16) type 1
Operon metE2
  Site: AGCCATCC-(0)-AGAAGTCT at -78 (score 5.7)
  metE2 (KPN_01615): Methionine synthase II, vitamin-B12 independent (EC 2.1.1.14)
Operon metJ
  Site: GGACATCT-(0)-AAACTTCT at -189 (score 5.9)
  metJ (KPN_04232): S-adenosylmethionine-responsive transcriptional repressor MetJ
Operon mmuP-mmuM
  Site: GGATGTTT-(0)-AGATGTCT at -69 (score 7)
  mmuP (KPN_00309): S-methylmethionine transporter
  mmuM (KPN_00310): Homocysteine S-methyltransferase (EC 2.1.1.10)
Operon mtnA
  Site: AGCCGTTC-(0)-AGACGTCT at -76 (score 6.3)
  mtnA (KPN_00627): Methylthioribose-1-phosphate isomerase (EC 5.3.1.23)
Operon ahpC-ahpF
  Site: GGAAGTAT-(0)-AGATGTCC at -10 (score 6.2)
  ahpC (KPN_00650): Alkyl hydroperoxide reductase protein C (EC 1.6.4.-)
  ahpF (KPN_00651): Alkyl hydroperoxide reductase protein F (EC 1.6.4.-)
Operon mtnB
  Site: AGCCATTT-(0)-AGACGGCT at -47 (score 5.8)
  mtnB (KPN_00634): Methylthioribulose-1-phosphate dehydratase (EC 4.2.1.109)
Operon metA
  Site: GGATGTCT-(0)-AAACGTTT at -43 (score 6.9)
  metA (KPN_04394): Homoserine O-succinyltransferase (EC 2.3.1.46)
Operon mtnK
  Site: AGAAGTAT-(0)-AGACGTCT at -49 (score 7.2)
  mtnK (KPN_00626): 5-methylthioribose kinase (EC 2.7.1.100)
Operon metN-metI-metQ
  Site: AGACGTCT-(0)-GGATGCCT at -100 (score 6.6)
  metN (KPN_00213): Methionine ABC transporter ATP-binding protein
  metI (KPN_00212): Methionine ABC transporter permease protein
  metQ (KPN_00211): Methionine ABC transporter substrate-binding protein
Operon metR
  Site: AGACGTCC-(0)-AGATGTTT at -87 (score 6.9)
  metR (KPN_04324): Homocysteine-responsive transcriptional regulator of methionine metabolism, LysR family
Operon metB-metL
  Site: AGATGTAT-(0)-TGACGTCT at -78 (score 6.9)
  metB (KPN_04233): Cystathionine gamma-synthase (EC 2.5.1.48)
  metL (KPN_04234): Aspartokinase (EC 2.7.2.4) / Homoserine dehydrogenase (EC 1.1.1.3)
Operon metF
  Site: GGACGTCT-(0)-AAACGTAT at -64 (score 7)
  metF (KPN_04239): 5,10-methylenetetrahydrofolate reductase (EC 1.5.1.20)
Operon metE
  Site: AAACATCT-(0)-GGACGTCT at -176 (score 6.8)
  metE (KPN_04325): 5-methyltetrahydropteroyltriglutamate--homocysteine methyltransferase (EC 2.1.1.14)
Operon mtnC-mtnD
  Site: AGACGCTT-(0)-AGACGTCT at -59 (score 6.8)
  mtnC (KPN_00644): 2,3-diketo-5-methylthiopentyl-1-phosphate enolase-phosphatase (EC 3.1.3.77)
  mtnD (KPN_00643): 1,2-dihydroxy-3-keto-5-methylthiopentene dioxygenase (EC 1.13.11.54)
Operon metC
  Site: AGACGTCC-(0)-AGACGTAT at -34 (score 7)
  metC (KPN_03428): Cystathionine beta-lyase (EC 4.4.1.8)
Operon mtnE
  Site: AGACGTCT-(0)-AAGCGTCT at -83 (score 6.8)
  mtnE (KPN_00645): Methionine aminotransferase
Operon mtnX-mtnY-mtnZ-COG5276
  Site: GGACATCC-(0)-AGATGGCT at -119 (score 5.8)
  mtnX (KPN_00622): Predicted methylthioribose ABC transporter, ATP-binding protein
  mtnY (KPN_00623): Predicted methylthioribose ABC transporter, permease protein
  mtnZ (KPN_00624): Predicted methylthioribose ABC transporter, substrate-binding protein
  COG5276 (KPN_00625): Hypothetical protein, COG5276 family
Operon btuB
  Site: AGCAGTCT-(0)-GGACATCT at -280 (score 5.9)
  btuB (KPN_04255): TonB-dependent outer membrane transporter for vitamin B12
Operon metK
  Site: AGAAGTTA-(0)-ATCCGTCT at -136 (score 4.7)
  metK (KPN_03375): S-adenosylmethionine synthetase (EC 2.5.1.6)

Biological process: Methionine metabolism; Methionine biosynthesis
Effector: S-adenosylmethionine
Regulator family: MetJ
Regulator locus tag: KPN_04232
Regulog: MetJ - Enterobacteriales
